Pathway figure: Pathogenesis of diabetic complications
Paper: Evaluating All Potential Oral Complications of Diabetes Mellitus. Martijn J. L. Verhulst, et al. Front Endocrinol (Lausanne). 2019;10:56. PMC6439528, Figure 1

Caption: Pathogenesis of diabetic complications. The figure presents the pathogenic mechanisms of diabetes mellitus (DM; red block, section Pathogenic Mechanisms of Diabetic Complications of main text) that cause microvascular complications (blue block) and macrovascular complications (yellow block). Destruction of pancreatic B cells in T1DM and insulin resistance in T2DM result in hyperglycemia. The resulting increase of intracellular glucose in microvascular target cells, such as capillary endothelial cells, causes ROS production in the mitochondria, activating four pathogenic downstream pathways: polyol pathway, AGEs & RAGE pathway, PKC pathway, hexosamine pathway (section Hyperglycemia of main text). Especially in T2DM, insulin resistance and the abundance of (visceral) adipose tissue result in an excess flux of free fatty acids (FFAs), which are oxidized in the mitochondria of macrovascular endothelial cells. This causes activation of the same pathogenic pathways, and downregulation of protective enzymes such as eNOS and prostacyclin synthase. Pathway-selective insulin resistance also contributes to microvascular complications (section Insulin Resistance of main text). Moreover, insulin resistance and circulating FFAs result in dyslipidemia, contributing to both micro- and macrovascular complications (section Dyslipidemia of main text). Hypertension contributes to the harmful processes by activating endothelial cells, inducing a cellular inflammatory response and reducing the availability of nitric oxide, causing vasoconstriction (section Hypertension of main text). All these processes mainly exert their harmful effects by upregulation of a pro-inflammatory state at vulnerable sites. Together with an impaired immune response and consequently higher susceptibility for infections, this immune dysfunction plays a pivotal role in the development of diabetic complications (section Immune Dysfunction of main text). Possible oral complications that are discussed in this review are listed in the green block at the bottom of the figure (section Potential Oral Complications of Diabetes Mellitus of main text). eNOS, endothelial Nitric Oxide Synthase; FFAs, Free Fatty Acids; GAPDH, Glyceraldehyde 3-phosphate Dehydrogenase; GBM, Glomerular Basement Membrane; PKC, Protein Kinase C; (R)AGEs, (Receptor for) Advanced Glycation End products; ROS, Reactive Oxygen Species.
